CARD6: pathway-derived functional interactions
Reactome functional interaction network. Organism: Homo sapiens.

CARD6 is acted on by [expression control] EP300, JUN, MYC.